Organism: Mammalia
Source: CORUM
Purification: affinity chromatography technologies;  x-ray crystallography
Reference: PMID 12086608

Subunits (4):
- Ap2s1: AP-2 complex subunit sigma 
- AP2B1: AP-2 complex subunit beta 
- Ap2m1: AP-2 complex subunit mu
- Ap2a2: AP-2 complex subunit alpha-2

Complex: AP2 adaptor complex
Functions: intracellular protein transport; protein targeting; protein transport; protein complex assembly; vesicle-mediated transport; endocytosis; transport vesicle
